Relations of Homo sapiens FMO5 in Recon X, through Pathway Commons
These relations were computed from reaction records, so a cited paper may support only one of the underlying steps.

FMO5 controls consumption of selenomethionine.
FMO5 controls production of Selenomethionine se-oxide.